Cysteine-specific S-nitrosation of thioredoxin
Site-specific and redox-controlled S-nitrosation of thioredoxin. Katherine T. Barglow, et al. Proc Natl Acad Sci U S A. 2011 Aug 30;108(35):E600-E606. PMC3167493, F1

Cysteine-specific S-nitrosation of thioredoxin. Thioredoxin functions as a cellular reductant, shuttling between rTrx with a dithiol at the active site and oTrx with the formation of an active site disulfide. rTrx selectively reacts with GSNO at amino acid position C62, and the reaction proceeds more quickly than the selective reaction of oTrx at amino acid position C73. Transnitrosation between rTrx-C62-SNO and rTrx to form rTrx-C73-SNO was observed (pathway A). Although the physiological significance of the reaction is not clear, it possibly plays a role at locally high Trx concentrations. Different nitrosated forms of Trx may engage different protein partners, thereby directing different signaling pathways (B and C).
